kdgR regulon
Bacillus subtilis 168, CoryneRegNet 7

Regulator gene: BSU_22120, transcriptional repressor of the Kdg operon (KdgR-galacturonate)

Targets (1):
Operon starting at BSU_22120
  - kdgR (BSU_22120), transcriptional repressor of the Kdg operon (KdgR-galacturonate): experimental (DBTBS), PMID 9846747
